Increased, secretion of proinflammatory mediators leads to Increase, Collagen accumulation
Key event relationship 2307, AOP-Wiki
Upstream event: Increased, secretion of proinflammatory mediators
Downstream event: Increase, Collagen accumulation

Part of:
- Binding to ACE2 leading to lung fibrosis (AOP 319)
- Angiotensin II type 1 receptor (AT1R) agonism leading to lung fibrosis (AOP 382)